Type: complex
Organism: Homo sapiens

Targets:
1. [this complex] down-regulates the activity of RNA Polymerase II (complex) by binding. PMID 18628398

Regulator: NELF
Identifier: SIGNOR-C521
Members: NELFE, NELFCD, NELFB, NELFA